2-(2-methylidenecyclopropyl)-3-oxobutanedioic acid (cpd25810) in ModelSEED biochemistry

formula C8H6O5, charge -2, mass 184.0; SMILES C=C1CC1C(C(=O)[O-])C(=O)C(=O)[O-]; InChIKey CZHVVOQJNLDEEU-UHFFFAOYSA-L

Synonyms: 2-keto-3-carboxy-4,5-cyclopropylhex-5-enoate; 2-oxo-3-carboxy-4,5-cyclopropylhex-5-enoate

MetaCyc CPD-9738

Formed in:
- 2-hydroxy-3-(2-methylidenecyclopropyl)butanedioic acid => 2 H+ + 2-(2-methylidenecyclopropyl)-3-oxobutanedioic acid (rxn25417)
- Acceptor + 2-hydroxy-3-(2-methylidenecyclopropyl)butanedioic acid <=> 2-(2-methylidenecyclopropyl)-3-oxobutanedioic acid + Donor-H2 (rxn43991)
Consumed in:
- H+ + 2-(2-methylidenecyclopropyl)-3-oxobutanedioic acid => CO2 + 2-methylene-alpha-oxocyclopropanepropanoic acid (rxn25418, EC 4.1.1.-)